Regulon: Rex regulon
Species: Bacteroides pectinophilus ATCC 43243
Database: RegPrecise 3
Biological process: Energy metabolism
Effector: NADH
Regulator family: Rex
Regulator locus tag: BACPEC_01011
Regulog: Rex - Clostridia-3
Regulator type: Transcription factor
Regulation mode: repressor
Size: 9 genes in 8 operons
Method: comparative genomics reconstruction; positions are relative to the first gene's start codon

Regulated operons:
- adhE-stpK. Site: TTGTTAAAATATTAACGA at -48 (score 5.5). Genes: adhE (BACPEC_02251): Alcohol dehydrogenase (EC 1.1.1.1), Fe-dependent; Acetaldehyde dehydrogenase (EC 1.2.1.10); stpK (BACPEC_02252): Mn2+-dependent serine/threonine protein kinase.
- por. Site: TTGACAAAGGTTTAACAA at -158 (score 4.4). Genes: por (BACPEC_01494): Pyruvate-flavodoxin oxidoreductase (EC 1.2.7.-).
- rex. Sites: TTGACATGATTTTAACGA at -69 (score 4.4); GCGATAAAAAAATATCAT at 7 (score 4.4). Genes: rex (BACPEC_01011): Redox-sensitive transcriptional regulator (AT-rich DNA-binding protein).
- pflB. Site: TTGTTGATTTTTTAACAA at -128 (score 5.2). Genes: pflB (BACPEC_03240): Pyruvate formate-lyase (EC 2.3.1.54).
- phf1. Site: GTGTGAAAATATTAACAT at -57 (score 4.8). Genes: phf1 (BACPEC_01128): [Fe] hydrogenase (EC 1.12.7.2).
- pckA. Site: TCGTTAAAATTTTATCAT at -135 (score 5.2). Genes: pckA (BACPEC_01917): Phosphoenolpyruvate carboxykinase [ATP] (EC 4.1.1.49).
- ladH. Site: GTGTTATAATTTTAACAG at -55 (score 4.9). Genes: ladH (BACPEC_00707): Lactaldehyde reductase (EC 1.1.1.77).
- bdh. Site: ATGATAAAAAATTAACGA at -43 (score 5.1). Genes: bdh (BACPEC_03060): Butanol dehydrogenase; Butyraldehyde dehydrogenase.
